csf3r (ZFIN:ZDB-GENE-080104-4)
GO-CAM causal activity model. Organism: Danio rerio.

Annotated activities:
- csf3r acts causally upstream of or within neutrophil differentiation [mutant phenotype: PMID 22658594]
- csf3r acts causally upstream of or within macrophage differentiation [mutant phenotype: PMID 19139076]
- csf3r acts causally upstream of or within regulation of hematopoietic progenitor cell differentiation [genetic interaction: PMID 25540193]
- csf3r acts causally upstream of or within positive regulation of hematopoietic progenitor cell differentiation [mutant phenotype: PMID 25540193]
- csf3r acts causally upstream of or within monocyte differentiation [mutant phenotype: PMID 19139076]
- csf3r acts causally upstream of or within granulocyte differentiation [direct assay: PMID 19139076]
- csf3r acts causally upstream of or within myeloid cell differentiation [mutant phenotype: PMID 19139076]
- csf3r acts causally upstream of or within definitive hemopoiesis [mutant phenotype: PMID 19139076]
- csf3r acts causally upstream of or within embryonic hemopoiesis [mutant phenotype: PMID 19139076]